(-)-glycinol biosynthesis (MetaCyc pathway; reactions matched in BKMS-react)

- 2'-hydroxydaidzein reductase (EC 1.3.1.51): 2'-hydroxy-2,3-dihydrodaidzein + NADP+ = 2'-hydroxydaidzein + NADPH + H+
   note: natural substrates
   ids: KEGG R03962; MetaCyc RXN-4502; BRENDA BR1199
- pterocarpan synthase (EC 4.2.1.139): (3R,4R)-7,2,4'-trihydroxyisoflavanol = (6aR,11aR)-3,9-dihydroxypterocarpan + H2O
   note: natural substrates
   ids: MetaCyc RXN-13699
- (3R)-2'-hydroxyisoflavanone reductase (EC 1.1.1.348): (3R,4R)-7,2,4'-trihydroxyisoflavanol + NADP+ = (3R)-2'-hydroxydihydrodaidzein + NADPH + H+
   note: natural substrates
   ids: MetaCyc RXN-4504
- isoflavone 2'-hydroxylase (EC 1.14.14.90): daidzein + reduced [NADPH-hemoprotein reductase] + dioxygen = 2'-hydroxydaidzein + oxidized [NADPH-hemoprotein reductase] + H2O
   note: natural substrates, generic, protein
   ids: MetaCyc RXN-4501
- 3,9-dihydroxypterocarpan 6a-monooxygenase (EC 1.14.14.93): (6aR,11aR)-3,9-dihydroxypterocarpan + reduced [NADPH-hemoprotein reductase] + dioxygen = (-)-glycinol + oxidized [NADPH-hemoprotein reductase] + H2O
   note: natural substrates, generic, protein
   ids: MetaCyc RXN-4505
Gene names in square brackets are Swiss-Prot proteins with that EC number.